Organism: Homo sapiens
Source: CollecTRI
Content: signed transcription factor to target gene interactions collected from curated and text-mined resources

Repressed targets (1):
- FOXA1 (forkhead box A1): GOA; PMID 19887448

Targets with no sign in the literature, counted as activated by default (9):
- ALOX5 (arachidonate 5-lipoxygenase): ExTRI; PMID 15009643
- ASXL1 (ASXL transcriptional regulator 1): ExTRI; PMID 22542624
- COL11A2 (collagen type XI alpha 2 chain): ExTRI; PMID 12024037
- GAD1 (glutamate decarboxylase 1): ExTRI; PMID 20869372
- NT5E (5'-nucleotidase ecto): ExTRI; PMID 12087179
- RELN (reelin): ExTRI; PMID 15816871
- RGS19 (regulator of G protein signaling 19): ExTRI; PMID 11090272
- SART3 (spliceosome associated factor 3, U4/U6 recycling protein): ExTRI; PMID 23088399
- ZFP42 (ZFP42 zinc finger protein): ExTRI; PMID 20232320

Transcription factor: ZNF263 (zinc finger protein 263)
